Caption: Possible cell death mechanism pathway of antcin K in human liver cancer Hep 3B cells. ADP/ATP = adenosine diphosphate/adenosine triphosphate; AIF = apoptotic-induced factor; CHOP = C/EBP homologous protein; Bcl-xL = B-cell lymphoma 2; Bax = B-cell lymphoma—extra-large; Endo-G = endonuclease G; ROS = reactive oxygen species.
Paper: Antcin K, an active triterpenoid from the fruiting bodies of basswood cultivated Antrodia cinnamomea, induces mitochondria and endoplasmic reticulum stress-mediated apoptosis in human hepatoma cells. Chiao-I. Lai, et al. J Tradit Complement Med. 2016 Jan;6(1):48-56. PMC4737972, F5
Pathway figure: Possible cell death mechanism pathway of antcin K in human liver cancer Hep 3B cells
